Sp100 (MGI:MGI:109561)
Organism: Mus musculus
Type: Gene Ontology causal activity model

Other statements:
- Sp100 (located in PML body) [PMID 17332504]
- Sp100 (located in nucleus) [PMID 17332504]